MTOR (Homo sapiens): relations recorded in Comparative Toxicogenomics Database
Pathway Commons computed the links between genes from records about chemicals. Many just mean that two genes share a chemical or a treatment in the cited papers.

MTOR changes the state of AKT1 [PMID 8978681, 9228007, 9445477, 9690513, 9722592, 10377409 and 1279 more]; EIF4EBP1 [PMID 9204908, 9465032, 10364159, 10872469, 10942774, 11297505 and 218 more]; MAPK1 [PMID 18776922]; MAPK3 [PMID 18776922]; PARP1 [PMID 28947240]; RPS6 [PMID 10748124, 11513750, 11940578, 12193593, 12438239, 12909616 and 196 more]; RPS6KB1 [PMID 1496022, 1614535, 7489717, 7528328, 7545671, 7760801 and 326 more].
MTOR controls expression of BECN1 [PMID 18628207]; BIRC5 [PMID 28947240]; MAP1LC3A [PMID 21742779]; PKM; PTEN [PMID 18776922]; SRR [PMID 24012499]; YY1 [PMID 35445903].
MTOR has its expression controlled by ACVRL1 [PMID 34524572]; ATG4B; ATG5 [PMID 36336208]; ATM [PMID 21184746]; KRAS [PMID 24493623]; MIR184 [PMID 35690295]; MIR21 [PMID 27107786, 34524572]; OSGIN1 [PMID 29248574]; PDE4A [PMID 25576684]; PTEN [PMID 27107786]; UCA1 [PMID 29248574]; WNT1 [PMID 30171970].
MTOR has its state changed by AGL [PMID 24700805]; AHR [PMID 8738555]; AKR1C3 [PMID 21910479, 30296409]; AKR7A2 [PMID 21910479, 30296409]; AKT1 [PMID 1614535, 10499523, 10567225, 10843732, 10910062, 11352916 and 154 more]; ALB [PMID 11961005, 30296409]; ALOX5 [PMID 10698703, 30296409]; AOC3 [PMID 16081681, 30296409]; APP [PMID 12192006, 24276282, 30296409]; AQP7 [PMID 11972053, 32406909]; AQP9 [PMID 11972053, 19341753, 32406909]; AS3MT [PMID 28537708, 32406909]; ATF6 [PMID 37148176]; ATP7A [PMID 29058724, 30296409]; CASC9 [PMID 35238236]; CAT [PMID 7491977, 9825118, 11297530, 11641398, 18930813, 19231354 and 7 more]; CSF2 [PMID 30296409, 37871686]; CTSL [PMID 23968587, 32406909]; CYP1A1 [PMID 25061110, 30296409]; CYP1A2 [PMID 25061110, 30296409]; CYP2C9 [PMID 25061110, 30296409]; CYP2D6 [PMID 25061110, 30296409]; CYP2E1 [PMID 25061110, 30296409]; CYP3A4 [PMID 25061110, 30296409]; CYP4A11 [PMID 25061110, 30296409].
MTOR has its state changed by DCXR [PMID 28595002, 30296409]; DDIT4 [PMID 31059759]; DEK [PMID 28558019]; EEF1A2 [PMID 37051183]; EGF [PMID 1614535, 10499523, 15051500]; ESR1 [PMID 1652056, 7982920, 8052307, 9029085, 9307042, 9593664 and 28 more]; FAM66C [PMID 34418280]; FBXO22 [PMID 34182063]; FGF21 [PMID 15902306]; FOXP1 [PMID 31494106]; G3BP1 [PMID 35945655]; GPX1 [PMID 8824885, 30296409]; GSTO1 [PMID 16930657, 32406909]; HLA-G; HNF1B [PMID 32623698]; HTN3 [PMID 18975018, 30296409]; IAPP [PMID 23793354, 30296409]; IFNG [PMID 24518246, 30296409]; IGF1 [PMID 22843358, 29330302, 30296409]; IL13 [PMID 24518246, 30296409]; IL1A [PMID 28046113]; IL1B [PMID 10802230, 30296409]; IL33 [PMID 33887374]; INS [PMID 3511099, 7956951, 8725009, 8895337, 9589670, 11162573 and 23 more]; KCND2 [PMID 34418280].
MTOR has its state changed by KISS1 [PMID 32043704]; KRAS [PMID 1652056, 7982920, 8052307, 9029085, 9307042, 9593664 and 28 more]; LAIR1 [PMID 36810933]; LPL [PMID 20628023]; MAP3K5; MECOM [PMID 35092719]; MEG3 [PMID 33895847]; MIR23B [PMID 34418280]; NAT2; NQO1 [PMID 9343371, 15044633, 30296409]; NR0B2 [PMID 22062806]; NR1I2 [PMID 24204015, 26616219]; NUPR1 [PMID 16822955]; OTUB2; PGR [PMID 22266097]; PHLPP1 [PMID 34182063]; PKM [PMID 22574221]; PNP [PMID 12928150, 19248796, 32406909]; PON2 [PMID 16185677]; POR [PMID 20561902, 21215309, 25061110, 27558805, 29058724, 30296409]; PPARA [PMID 20404010]; PPARG [PMID 32623698]; PRDX1 [PMID 30296409]; PRKAA1 [PMID 18439900, 19928762, 21460621, 23295650]; PRKCD [PMID 25523949, 30296409].
MTOR has its state changed by PRNP [PMID 17112476, 30296409]; PTEN [PMID 1652056, 7982920, 8052307, 9029085, 9307042, 9593664 and 28 more]; RBP4 [PMID 31228551]; RETN [PMID 14671216]; RHPN1-AS1; RNASEL [PMID 24651439]; SGK2 [PMID 24204015]; SIRT6 [PMID 30296409, 36356655]; SLC2A1 [PMID 21265952, 23615963]; SLC31A1; SLC45A4 [PMID 29058724, 30296409]; SLC5A1 [PMID 23927891]; SLCO1B1 [PMID 16479312, 32406909]; SNCA [PMID 30296409]; SOD1 [PMID 8824885, 30296409]; SOD2 [PMID 10464329, 11297530, 12538496, 16162655, 16910777, 18930813 and 5 more]; SOS1-IT1 [PMID 35279586]; STON2 [PMID 36702439]; TGFB1 [PMID 28342888]; TNF [PMID 7534305, 7956951, 9374527, 10802230, 12723939, 19608869 and 3 more]; TNFSF10 [PMID 30817944]; TRIB3 [PMID 30025493]; VEGFA [PMID 30296409, 31162603]; WNT1 [PMID 30171970]; YWHAZ [PMID 35945655].
MTOR is affected by (+)-Tetrandrine [PMID 25266202, 26822499, 30123091, 31255635]; (20S)-ginsenoside Rh2 [PMID 32762018]; (S)-colchicine [PMID 34748853]; (S)-ropivacaine [PMID 36193553]; 1,1'-azobis(N,N-dimethylformamide) [PMID 16183647]; 1,2,5,6,9,10-hexabromocyclododecane [PMID 24960055]; 1,3-dichloropropan-2-ol [PMID 33581215]; 1,4-benzoquinone [PMID 35092719]; 1,4-phenylenediamine [PMID 26784575]; 17beta-estradiol [PMID 16024245, 16033851, 23000059, 28882636, 29783106, 31614463 and 2 more]; 2,2',4,4'-Tetrabromodiphenyl ether [PMID 31675489]; 2,2',5,5'-tetrachlorobiphenyl [PMID 29518472]; 2,3,7,8-tetrachlorodibenzodioxine [PMID 22266097]; 2,4,6-tribromophenol [PMID 31675489]; 2-deoxy-D-glucose [PMID 23041229, 23363784]; 20-hydroxyecdysone [PMID 33878320]; 3,3',5,5'-tetrabromobisphenol A [PMID 31675489]; 3-bromopyruvic acid [PMID 24307199]; 3-chloropropane-1,2-diol [PMID 35149085]; 3-methyladenine [PMID 20929985, 29518472, 32043704, 35149085, 36111830, 36336208 and 1 more]; 4,4'-sulfonyldiphenol [PMID 34748853]; 4-hydroxynon-2-enal [PMID 12419474]; 4-phenylbutyric acid [PMID 28245985, 36640941, 37148176]; 5'-S-methyl-5'-thioadenosine [PMID 31712395]; 5-fluorouracil [PMID 29054700, 34748853].
MTOR is affected by 6-chloro-2,3,4,9-tetrahydro-1H-carbazole-1-carboxamide [PMID 20426787, 21163946, 21212096, 21593185, 22146233, 22447223 and 17 more]; AICA ribonucleotide [PMID 19625624]; ATP [PMID 34216621]; Ajugasterone C [PMID 33878320]; Amino Acids [PMID 25940091]; Antrocin [PMID 21158420]; Arsenic [PMID 25304211, 25586904, 29248574, 32802178]; Arsenic Trioxide [PMID 20299303, 21594580, 25416439, 25449439, 29035754, 29054015 and 8 more]; Auriculasin [PMID 30236598, 30817944]; BKM120 [PMID 24576621]; Bardoxolone methyl [PMID 35929395]; Betanin [PMID 37401526]; CAY10591 [PMID 34520103]; Copper [PMID 30911355]; Corynoxine B [PMID 30578841]; Dasatinib [PMID 20629079]; Diallyl sulfide [PMID 37209385]; Dictamnine [PMID 30266538, 34861243]; Dihydrotanshinone I [PMID 26282490]; EPZ015666 [PMID 31712395]; FR900359 [PMID 37730182]; Glucose [PMID 28713934, 30459625, 31494106]; Glyphosate [PMID 31295307, 34748853]; Gold [PMID 27470402]; L-ascorbic acid 2-phosphate [PMID 23111315].
MTOR is affected by LY294002 [PMID 17148679, 19108833, 19139269, 23793038, 26282490, 31614463 and 5 more]; Lupiwighteone [PMID 31604113]; Manganese [PMID 17043766]; N-acetyl-L-cysteine [PMID 23000059, 27106530, 28025121, 28219700, 28600122, 29604266 and 6 more]; N-benzyloxycarbonyl-L-leucyl-L-leucyl-L-leucinal [PMID 25897075]; N-methyl-4-phenylpyridinium [PMID 25017139, 35279586, 37051183, 37741537]; NAD [PMID 25536389]; Nicotine [PMID 30836163, 31926917]; Radon [PMID 32949624]; Rebamipide [PMID 29054700]; Resveratrol [PMID 12002526, 15749705, 17041012, 17103016, 17112576, 17327447 and 83 more]; Rosiglitazone [PMID 36972168]; Shikonin [PMID 28684144]; Temsirolimus [PMID 16033649, 16954435, 21358348, 24493623]; Thiorphan [PMID 31054283]; U0126 [PMID 27107786]; Y-27632 [PMID 30910523]; Yessotoxin [PMID 25576684]; acadesine [PMID 33002460, 36044967]; acetaldehyde [PMID 16962100]; acetylsalicylic acid [PMID 23363784]; adenosine [PMID 34070360]; aflatoxin B1 [PMID 34748853]; alpha phellandrene [PMID 25649747]; alpha-amanitin [PMID 37329965].
MTOR is affected by alpha-naphthoflavone [PMID 22266097]; amiodarone [PMID 19771169]; androst-4-ene-3,17-dione [PMID 16033851]; antimycin A [PMID 35430258]; antroquinonol [PMID 19723512]; arachidonic acid [PMID 20551291]; arecoline [PMID 30910432]; arsenite(3-) [PMID 31781319, 32406909]; artesunate [PMID 33002460]; aucubin [PMID 29408431]; azathioprine [PMID 23958494]; benzamide [PMID 19616958]; benzo[a]pyrene [PMID 27901495, 32802178]; betalain [PMID 33522684]; betulin [PMID 32190974]; bis(2-ethylhexyl) phthalate [PMID 23793038, 24804967]; bisphenol A [PMID 25181051, 26063408, 27296223, 27539358, 28882636, 29783106 and 12 more]; bisphenol F [PMID 34186270]; butein [PMID 17327447, 35130734]; butyric acid [PMID 28600122]; cadmium atom [PMID 36336208]; cadmium dichloride [PMID 18021293, 21195169, 21544200, 24057571, 28342888, 33127495 and 1 more]; caffeine [PMID 21081844, 35688186]; calciol [PMID 18628207]; camptothecin [PMID 31255635].
MTOR is affected by cannabidiol [PMID 30007266, 30096889, 31801206, 32060308, 34575494, 36810933]; capsaicin [PMID 19139269, 22226932, 36044967]; carnosic acid [PMID 25178877, 28918123]; carteolol [PMID 37120125]; caryophyllene [PMID 34318533]; cepharanthine [PMID 31255635]; chelator [PMID 30911355]; chloroquine [PMID 27180204]; chromium(6+) [PMID 30236763]; cisplatin [PMID 18058806, 20935474, 21191146, 21358348, 24799992, 26201060 and 3 more]; cobalt dichloride [PMID 24386346, 25446852]; cordycepin [PMID 31145545, 33520990, 34070360, 36881089]; coumarin [PMID 35688186]; cucurbitacin E [PMID 27106530, 27363783]; curcumin [PMID 20554536, 21450334, 26409325, 33582110, 36640941]; daunorubicin [PMID 21898527]; decabromodiphenyl ether [PMID 31675489]; deguelin [PMID 19139008, 27255535]; desferrioxamine B [PMID 35690295]; dexamethasone [PMID 23111315]; dextran sulfate [PMID 27611972, 31926917]; diallyl trisulfide [PMID 23754639]; dicrotophos [PMID 28302478]; dieckol [PMID 31291034, 36683349]; dieldrin [PMID 31068361].
MTOR is affected by diethylstilbestrol [PMID 34748853]; dihydromyricetin [PMID 24444546]; dimercaprol [PMID 16183647]; dioscin [PMID 29990575]; diosgenin [PMID 35149085]; dioxygen [PMID 17968710, 19587783, 20554536, 26087400, 28684144, 28983604 and 1 more]; dopamine [PMID 19410601]; dorsomorphin [PMID 19928762, 23111315, 28025121, 31900833, 31926917, 32430275 and 2 more]; doxorubicin [PMID 34719826]; enzyme activator [PMID 25707573]; erlotinib hydrochloride [PMID 21655094, 25895606]; ethanol [PMID 29524503]; etoposide [PMID 27769712]; everolimus [PMID 16033851, 16951235, 19549709, 20890178, 21622721, 30910523]; fenvalerate [PMID 34748853]; fingolimod hydrochloride [PMID 25939952]; flavanones [PMID 25446852]; flavokawain B [PMID 30025493]; fucoxanthin [PMID 35266250]; fulvestrant [PMID 23000059]; fumonisin B1 [PMID 34748853]; gabapentin [PMID 34748853]; galangin [PMID 25450235]; gefitinib [PMID 21655094]; geraniol [PMID 22200837, 30141137].
MTOR is affected by gingerol [PMID 27451028, 28249781]; ginsenoside Rg1 [PMID 24386346]; glycerol 2-phosphate [PMID 23111315]; gossypetin [PMID 25622137]; graphene oxide [PMID 32430275]; hexadecanoic acid [PMID 25943029, 27133527]; hydrogen peroxide [PMID 27451028, 30296409, 32043704]; hydroquinone [PMID 37148176]; hydroxyurea [PMID 34748853]; icariside II [PMID 25119583]; idelalisib [PMID 34978009]; imatinib methanesulfonate [PMID 16740780, 19208803, 29552859, 35597499]; iron molecular entity [PMID 28483490]; isonicotinamide [PMID 21745208]; isoquinoline-1,5-diol [PMID 25517228]; isovitexin 8-C-beta-glucoside [PMID 30609689]; ivermectin [PMID 32959892]; kahweol [PMID 30205135]; lapatinib [PMID 26643609]; lead diacetate [PMID 34842334]; lead(0) [PMID 28903495]; letrozole [PMID 16033851]; lipopolysaccharide [PMID 22003094, 28245985, 34978009]; lithium chloride [PMID 34748853]; loperamide [PMID 34719826].
MTOR is affected by luzindole [PMID 25159133]; maleate [PMID 21976531]; mancozeb [PMID 21251949]; maneb [PMID 21251949]; manganese(II) chloride [PMID 23604964, 30578841]; melatonin [PMID 19054297, 24799992]; meso-dihydroguaiaretic acid [PMID 37879505]; metformin [PMID 23363784, 32589349, 33838154]; methamphetamine [PMID 19054297, 23041169, 26825372, 31059759, 34374793]; methyl caffeate [PMID 25481497]; methylisothiazolinone [PMID 29110394]; methyllycaconitine [PMID 24012499]; metiram [PMID 21251949]; microcystin-LR [PMID 36115647]; mifepristone [PMID 22266097]; momelotinib [PMID 27470402]; morin [PMID 28689916]; myricetin [PMID 22245592]; nickel atom [PMID 36073959]; niclosamide [PMID 19771169, 26643609, 26703449, 28284560, 29843133]; nicotinamide [PMID 16366736, 17103016, 17452443, 18420994, 18681908, 19071085 and 27 more]; ochratoxin A [PMID 25002221, 34748853]; oleanolic acid [PMID 26612655, 35690101]; oleic acid [PMID 25536389]; oligopeptide [PMID 24875536].
MTOR is affected by omacetaxine mepesuccinate [PMID 31726078]; omipalisib [PMID 36125241]; oxaliplatin [PMID 19147571]; ozone [PMID 28046113, 35430440]; p-cresol [PMID 30910523]; paclitaxel [PMID 27769712, 36683349]; palmatine; paracetamol [PMID 25704631, 26690555, 33887374]; paraquat [PMID 17341480, 20929985, 25092649, 27220436, 27246695, 30171970 and 2 more]; patulin [PMID 29604266]; perhexiline [PMID 19771169]; phenylarsine oxide [PMID 16183647]; phloretin [PMID 34896434]; phorbol 13-acetate 12-myristate [PMID 17976640, 31068361]; pioglitazone [PMID 32589349]; platycodin D [PMID 23867902, 29552859]; polychlorobiphenyl [PMID 24960055]; pravastatin [PMID 15625077]; progesterone [PMID 23541542]; promethazine [PMID 31682805]; propofol [PMID 35238236]; prothioconazole [PMID 35048155]; psoralen [PMID 35597499]; puerarin [PMID 27796870]; quercetin [PMID 20551291, 22245592, 23094058, 25293876, 25380086, 27470402].
MTOR is affected by raloxifene hydrochloride [PMID 25537862]; ribavirin [PMID 29112301]; ridaforolimus [PMID 32949624]; rigosertib [PMID 19198627, 25316768]; rotenone [PMID 29174113, 30141137, 31926197, 33137417, 34182063]; rottlerin [PMID 19771169, 22902833]; ruthenium atom [PMID 34896434]; saponin [PMID 28088315]; sarpogrelate [PMID 27133527]; serotonin [PMID 27133527]; sertraline [PMID 33124469]; sevoflurane [PMID 35472370]; silver molecular entity [PMID 36073799]; sirolimus [PMID 11602639, 15050414, 15782132, 15806154, 16283513, 17510244 and 62 more]; sirtinol [PMID 16302818, 17041012, 17652729, 18681908, 19288225, 20370652 and 12 more]; sodium arsenite [PMID 27107786, 28888487, 29039521, 29319823, 30123091]; sorafenib [PMID 20054642, 21187475, 21601561, 23036488, 25416439, 26409325]; splitomicin [PMID 18482975, 20978007, 23525482]; stilbenoid [PMID 23059970]; sulfadiazine [PMID 34748853]; tamoxifen [PMID 19931998]; temozolomide [PMID 22530672, 31758290]; tert-butyl hydroperoxide [PMID 35690295]; tetrahydropalmatine [PMID 20109541]; tetrathiomolybdate(2-) [PMID 37290678].
MTOR is affected by thymoquinone [PMID 31298468]; topotecan [PMID 20935474]; torkinib [PMID 21322566, 23440206, 32512069]; trans-piceid [PMID 31926197]; trifluoperazine [PMID 36702439]; tris(2-chloroethyl) phosphate [PMID 26378621]; tunicamycin [PMID 36640941]; ursolic acid [PMID 24802810]; usnic acid [PMID 25078063]; valproic acid [PMID 34748853]; vinclozolin [PMID 36498866]; vorinostat [PMID 17881280, 18850582, 20543569, 20962572]; wortmannin [PMID 19139269, 32802178]; zinc pyrithione [PMID 21557991]; zingerone [PMID 32905641].
MTOR is in a complex with AKT1; ATM; CIP2A; G3BP1; IKBKG; LARP1; MLST8 [PMID 12718876, 14681455, 15268862, 15467718, 15718470, 17041623 and 15 more]; RPTOR [PMID 12150925, 12150926, 12718876, 14681455, 15268862, 15467718 and 14 more]; YY1.